5,6-Cyclopenteno-1,2-benzanthracene
KEGG compound C19381
Also called: 2,3-Dihydro-1H-benzo[a]cyclopent[h]anthracene

Properties:
Formula: C21H16
Exact mass: 268.1252
Mol weight: 268.3517

Cross-references:
CAS: 7099-43-6
PubChem: 124490053
ChEBI: 82434
